Relations of Homo sapiens HDC in PhosphoSitePlus, through Pathway Commons

HDC has its phosphorylation controlled by PRKACA [PMID 37651872].